Pathway: L-arginine biosynthesis
Organism: Legionella pneumophila (strain Lens)

Class: Amino-acid biosynthesis

Sub-pathway: L-arginine from L-ornithine and carbamoyl phosphate
Step 2 of 3: Argininosuccinate synthase, gene argG (lpl0532), UniProt Q5WZ50, EC 6.3.4.5
  L-citrulline + L-aspartate + ATP = 2-(N(omega)-L-arginino)succinate + AMP + diphosphate + H(+) [RHEA:10932]
  Location: Cytoplasm
  Evidence for the pathway: by sequence model
Step 3 of 3: Argininosuccinate lyase, gene argH (lpl0533), UniProt Q5WZ49, EC 4.3.2.1
  2-(N(omega)-L-arginino)succinate = fumarate + L-arginine [RHEA:24020]
  Location: Cytoplasm
  Evidence for the pathway: by sequence model
